microRNA: mmu-miR-302b-3p
Species: Mus musculus
Database: miRTarBase
Content: experimentally tested microRNA to target interactions; genes are those of the organism named

Weak evidence from HITS-CLIP, PMID 21258322 (61):
- Lpl (lipoprotein lipase)
- Ddx11 (DEAD/H box helicase 11)
- Ppp2r3d (protein phosphatase 2 (formerly 2A), regulatory subunit B'', delta)
- Fbxl3 (F-box and leucine-rich repeat protein 3)
- Acat1 (acetyl-Coenzyme A acetyltransferase 1)
- Gad2 (glutamic acid decarboxylase 2)
- Zfp866 (zinc finger protein 866)
- Nucleolin (nucleolin multifunctional protein)
- Mau2 (MAU2 sister chromatid cohesion factor)
- Nav1 (neuron navigator 1)
- Asxl2 (ASXL transcriptional regulator 2)
- Mc1r (melanocortin 1 receptor)
- Trim56 (tripartite motif-containing 56)
- Ubxn2a (UBX domain protein 2A)
- Glyctk (glycerate kinase)
- Stxbp4 (syntaxin binding protein 4)
- Cntn2 (contactin 2)
- Cd300a (CD300A molecule)
- Npy1r (neuropeptide Y receptor Y1)
- Zfp607b (zinc finger protein 607B)
- Grm1 (glutamate receptor, metabotropic 1)
- Tns4 (tensin 4)
- Luc7l2 (LUC7-like 2 (S. cerevisiae))
- Il10rb (interleukin 10 receptor, beta)
- A830018L16Rik (RIKEN cDNA A830018L16 gene)
- Ercc4 (excision repair cross-complementing rodent repair deficiency, complementation group 4)
- Slc6a2 (solute carrier family 6 (neurotransmitter transporter, noradrenalin), member 2)
- Ybey (ybeY metallopeptidase)
- Diaph2 (diaphanous related formin 2)
- Ca5b (carbonic anhydrase 5B)
- Elf1 (E74 like ETS transcription factor 1)
- Hpgds (hematopoietic prostaglandin D synthase)
- Abl2 (ABL proto-oncogene 2, non-receptor tyrosine kinase)
- Ogdh (oxoglutarate (alpha-ketoglutarate) dehydrogenase (lipoamide))
- Mtif2 (mitochondrial translational initiation factor 2)
- Chek2 (checkpoint kinase 2)
- Cxcl11 (chemokine (C-X-C motif) ligand 11)
- Magt1 (magnesium transporter 1)
- Nol10 (nucleolar protein 10)
- H2-T3 (histocompatibility 2, T region locus 3)
- Pwwp2a (PWWP domain containing 2A)
- Kif5b (kinesin family member 5B)
- Gabpb2 (GA repeat binding protein, beta 2)
- Chic1 (cysteine-rich hydrophobic domain 1)
- Mpp7 (membrane protein, palmitoylated 7 (MAGUK p55 subfamily member 7))
- Tmem245 (transmembrane protein 245)
- Camk4 (calcium/calmodulin-dependent protein kinase IV)
- Anapc16 (anaphase promoting complex subunit 16)
- Samd8 (sterile alpha motif domain containing 8)
- Hyal1 (hyaluronoglucosaminidase 1)
- Emc8 (ER membrane protein complex subunit 8)
- Tmlhe (trimethyllysine hydroxylase, epsilon)
- Dkc1 (dyskeratosis congenita 1, dyskerin)
- Zfp882 (zinc finger protein 882)
- Tprkb (Tp53rk binding protein)
- Mpv17 (MpV17 mitochondrial inner membrane protein)
- Chrnb4 (cholinergic receptor, nicotinic, beta polypeptide 4)
- Usp45 (ubiquitin specific petidase 45)
- Hecw1 (HECT, C2 and WW domain containing E3 ubiquitin protein ligase 1)
- Adarb1 (adenosine deaminase, RNA-specific, B1)
- Glrx2 (glutaredoxin 2)

Weak evidence from HITS-CLIP, PMID 23142080 (2):
- Fam168b (family with sequence similarity 168, member B)
- Galnt4 (polypeptide N-acetylgalactosaminyltransferase 4)

Weak evidence from HITS-CLIP, PMID 23597149 (2):
- Mup13 (major urinary protein 13)
- Mup7 (major urinary protein 7)

Weak evidence from HITS-CLIP, PMID 25083871 (4):
- Zbtb41 (zinc finger and BTB domain containing 41)
- Myl6b (myosin, light polypeptide 6B)
- Zfp568 (zinc finger protein 568)
- Nfatc3 (nuclear factor of activated T cells, cytoplasmic, calcineurin dependent 3)
